Reaction: 2,6-Dihydroxynicotinate + H2O + Oxygen <=> Maleamate + CO2 + Formate
KEGG reaction R07983

Equation:
2,6-Dihydroxynicotinate + H2O + Oxygen <=> Maleamate + CO2 + Formate

Compounds:
* H2O (C00001, H2O)
* Oxygen (C00007, O2)
* CO2 (C00011, CO2)
* Formate (C00058, CH2O2)
* Maleamate (C01596, C4H5NO3)
* 2,6-Dihydroxynicotinate (C15523, C6H5NO4)

Substrate-product pairs:
* Formate / 2,6-Dihydroxynicotinate (RC02361)
* Maleamate / 2,6-Dihydroxynicotinate (RC02960)

Pathways:
* Nicotinate and nicotinamide metabolism (map00760)

Comment:
* multi-step reaction
